Organism: Homo sapiens

Regulation collected from pathway and interaction resources:
1. RUNX2 (Runt-related transcription factor 2) induces transcription of [this gene product] [TransmiR; PMID 21324897, 26221600]

Target: hsa-miR-2861
Identifier: MIMAT0013802